Kinase: Taok2 (TAO kinase 2)
Species: Mus musculus
Database: PhosphoSitePlus kinase-substrate dataset
Notation: residue and position, then seven residues on each side, with modifiable residues in lower case

Substrates (1):
- Septin7 (septin 7): T425 EQQnssRtLEKNKKK (in vivo); T425 EQQnssRtLEKNKKK (in vitro, human kinase)
